nmu (ZFIN:ZDB-GENE-041001-111)
Organism: Danio rerio
Type: Gene Ontology causal activity model

Annotated activities:
- nmu acts causally upstream of or within circadian behavior [PMID 26889812]